Reaction: bradykinin(1-8) + L-arginine = bradykinin + H2O
Mass and charge balanced.
Compounds:
- bradykinin(1-8) (MNXM164406; chebi:133069), C44H62N11O10, charge 1, SMILES NC(=[NH2+])NCCC[C@H]([NH3+])C(=O)N1CCC[C@H]1C(=O)N1CCC[C@H]1C(=O)NCC(=O)N[C@@H](CC1=CC=CC=C1)C(=O)N[C@@H](CO)C(=O)N1CCC[C@H]1C(=O)N[C@@H](CC1=CC=CC=C1)C(=O)[O-]
- L-arginine (MNXM739527; chebi:32682), C6H15N4O2, charge 1, SMILES NC(=[NH2+])NCCC[C@H]([NH3+])C(=O)[O-]
- bradykinin (MNXM2505; chebi:132988), C50H75N15O11, charge 2, SMILES NC(=[NH2+])NCCC[C@H](NC(=O)[C@H](CC1=CC=CC=C1)NC(=O)[C@@H]1CCCN1C(=O)[C@H](CO)NC(=O)[C@H](CC1=CC=CC=C1)NC(=O)CNC(=O)[C@@H]1CCCN1C(=O)[C@@H]1CCCN1C(=O)[C@@H]([NH3+])CCCNC(N)=[NH2+])C(=O)[O-]
- H2O (WATER; mnx:WATER), H2O, charge 0, SMILES [H]O[H]

The same reaction in each source database:
- SABIO-RK: H2O + Bradykinin = L-Arginine + des-Arg9-bradykinin

Names: Xaa-Pro aminopeptidase; carboxypeptidase M
EC numbers: 3.4.11.9 (Xaa-Pro aminopeptidase); 3.4.17.12 (carboxypeptidase M)
Source identifiers: SABIO-RK 12335
MetaNetX MNXR131239
